L-alanine degradation via transaminase pathway: steps and enzymes across species

Class: Amino-acid degradation. Curated in 14 organisms.

Sub-pathway: pyruvate from L-alanine
Step 1 of 1:
- Alanine aminotransferase 2 (EC 2.6.1.2), 6 proteins: L-alanine + 2-oxoglutarate = pyruvate + L-glutamate
- Alanine aminotransferase 1 (EC 2.6.1.2), 5 proteins: L-alanine + 2-oxoglutarate = pyruvate + L-glutamate
- Probable alanine aminotransferase, mitochondrial (EC 2.6.1.2), 1 protein: L-alanine + 2-oxoglutarate = pyruvate + L-glutamate
- Alanine aminotransferase 1, mitochondrial (EC 2.6.1.2, 2.6.1.-), 1 protein: L-alanine + 2-oxoglutarate = pyruvate + L-glutamate
- Alanine aminotransferase 2, mitochondrial (EC 2.6.1.2, 2.6.1.-), 1 protein: L-alanine + 2-oxoglutarate = pyruvate + L-glutamate
- Glutamate--glyoxylate aminotransferase 1 (EC 2.6.1.4, 2.6.1.2, 2.6.1.44, 2.6.1.-), 1 protein: L-alanine + 2-oxoglutarate = pyruvate + L-glutamate; glyoxylate + L-alanine = glycine + pyruvate; glycine + 2-oxoglutarate = glyoxylate + L-glutamate
- Glutamate--glyoxylate aminotransferase 2 (EC 2.6.1.4, 2.6.1.2, 2.6.1.44, 2.6.1.-), 1 protein: L-alanine + 2-oxoglutarate = pyruvate + L-glutamate; glyoxylate + L-alanine = glycine + pyruvate; glycine + 2-oxoglutarate = glyoxylate + L-glutamate
- Alanine aminotransferase, mitochondrial (EC 2.6.1.2), 1 protein: L-alanine + 2-oxoglutarate = pyruvate + L-glutamate
- Alanine aminotransferase 2-like (EC 2.6.1.2), 1 protein: L-alanine + 2-oxoglutarate = pyruvate + L-glutamate
- Putative alanine aminotransferase (EC 2.6.1.2), 1 protein: L-alanine + 2-oxoglutarate = pyruvate + L-glutamate
